MNXR206945: reaction in the MetaNetX namespace

Reaction: 2 Ferricytochrome c + sulfite + H2O = 2 Ferrocytochrome C + 2 H(+) + sulfate
Mass and charge balanced.
Compounds:
- Ferricytochrome c (MNXM1582433; vmhM:ficytC), C42H52FeN8O6S2, charge 1, SMILES CN=C(O)C(N)CSC(C)C1=C(C)/C2=C/C3=C(C(C)SCC(N)C(=O)[N-]C)C(C)=C(/C=C4NC(=C\C5=N/C(=C\C1=N2)C(C)=C5CCC(=O)O)/C(CCC(=O)[O-])=C\4C)N3.[Fe+3]
- sulfite (MNXM726339; chebi:17359), O3S, charge -2, SMILES O=S([O-])[O-]
- H2O (WATER; mnx:WATER), H2O, charge 0, SMILES [H]O[H]
- Ferrocytochrome C (MNXM1582439; vmhM:focytC), C42H52FeN8O6S2, charge 0, SMILES CN=C(O)C(N)CSC(C)C1=C(C)/C2=C/C3=C(C(C)SCC(N)C(=O)[N-]C)C(C)=C(/C=C4NC(=C\C5=N/C(=C\C1=N2)C(C)=C5CCC(=O)O)/C(CCC(=O)[O-])=C\4C)N3.[Fe+2]
- H(+) (MNXM1; mnx:PROTON), H, charge 1, SMILES [H+]
- sulfate (MNXM58; chebi:16189), O4S, charge -2, SMILES O=S(=O)([O-])[O-]

The same reaction in each source database:
- VMH SULFR: 2 h + 2 Ferrocytochrome C + sulfate => Water + Sulfite + 2 Ferricytochrome c
